EC 2.1.1.15: fatty-acid O-methyltransferase

Reaction catalysed:
- a fatty acid + S-adenosyl-L-methionine = a fatty acid methyl ester + S-adenosyl-L-homocysteine
Comments:
- Oleic acid is the most effective fatty acid acceptor.
Class: Transferases (EC 2.-.-.-) > Transferring one-carbon groups (EC 2.1.-.-) > Methyltransferases (EC 2.1.1.-)
Rhea reactions: a fatty acid + S-adenosyl-L-methionine = a fatty acid methyl ester + S-adenosyl-L-homocysteine (RHEA:23012)

Swiss-Prot proteins (1 in 1 organisms):
- Mycolicibacterium smegmatis (strain ATCC 700084 / mc(2)155) (Mycobacterium smegmatis): mtf2 (Q9RMN9)
